One subsystem of Curated model of A. baumannii AYE (BioModels MODEL2406250007), a genome-scale metabolic model of Acinetobacter baumannii AYE: 11 reactions and 9 genes.

1. Beta-N-acetylhexosaminidase, cytosol, EC 3.2.1.52
   N,N'-diacetylchitobiose + H2O => 2 N-Acetyl-D-glucosamine  (cytosol)
   Genes: ABAYE_RS16285

2. Glutamine-fructose-6-phosphate transaminase, EC 2.6.1.16
   D-Fructose 6-phosphate + L-Glutamine => D-Glucosamine 6-phosphate + L-Glutamate  (cytosol)
   Genes: ABAYE_RS00990

3. Phosphoglucosamine mutase, EC 5.4.2.10
   D-Glucosamine 1-phosphate <=> D-Glucosamine 6-phosphate  (cytosol)
   Genes: ABAYE_RS01360

4. Glucosamine-1-phosphate N-acetyltransferase, EC 2.3.1.4, 2.3.1.157
   Acetyl-CoA + D-Glucosamine 1-phosphate => N-Acetyl-D-glucosamine 1-phosphate + CoA + H+  (cytosol)
   Genes: ABAYE_RS00995

5. UDP-N-acetylglucosamine diphosphorylase, EC 2.7.7.23
   N-Acetyl-D-glucosamine 1-phosphate + H+ + UTP <=> Diphosphate + UDP-N-acetyl-D-glucosamine  (cytosol)
   Genes: ABAYE_RS00995

6. UDP-N-acetyl-D-glucosamine 2-epimerase (Hydrolysis), EC 5.1.3.7, 5.1.3.14, 3.2.1.183
   H2O + UDP-N-acetyl-D-glucosamine <=> N-Acetyl-D-mannosamine + H+ + UDP  (cytosol)
   Genes: ABAYE_RS05360

7. UDP-N-acetylglucosamine 2-epimerase, EC 5.1.3.14
   UDP-N-acetyl-D-glucosamine <=> UDP-N-acetyl-D-mannosamine  (cytosol)
   Genes: ABAYE_RS05360

8. UDP-N-acetyl-D-mannosamine oxidoreductase, EC 1.1.1.336
   H2O + 2 NAD+ + UDP-N-acetyl-D-mannosamine => 3 H+ + 2 NADH + UDP-N-acetyl-D-mannosaminouronate  (cytosol)
   Genes: ABAYE_RS18925

9. UDP-N-acetylglucosamine 1-carboxyvinyltransferase, EC 2.5.1.7
   Phosphoenolpyruvate + UDP-N-acetyl-D-glucosamine => Phosphate + UDP-N-acetyl-3-O-(1-carboxyvinyl)-D-glucosamine  (cytosol)
   Genes: ABAYE_RS15605

10. UDP-N-acetylenolpyruvoylglucosamine reductase, EC 1.3.1.98
   H+ + NADPH + UDP-N-acetyl-3-O-(1-carboxyvinyl)-D-glucosamine => NADP+ + UDP-N-acetylmuramate  (cytosol)
   Genes: ABAYE_RS07990

11. UDP N acetylglucosamine 4 epimerase, EC 5.1.3.7, 5.1.3.2
   UDP-N-acetyl-D-glucosamine <=> UDP N acetyl D galactosamine  (cytosol)
   Genes: ABAYE_RS18920

Genes: ABAYE_RS00995, ABAYE_RS05360, ABAYE_RS18925, ABAYE_RS15605, ABAYE_RS07990, ABAYE_RS16285, ABAYE_RS18920, ABAYE_RS00990, ABAYE_RS01360

Subsystem: Aminosugars metabolism